TEX35
Organism: Homo sapiens
Identifier: Q5T0J7
Protein name: Testis-expressed protein 35

Regulation collected from pathway and interaction resources:
- AR (Androgen receptor) regulates transcription of TEX35 [HTRIdb; PMID 20610535]

Intercellular roles and location: intracellular, transmembrane, transmembrane predicted